YND1 (SGD:S000000807)
Organism: Saccharomyces cerevisiae S288C
Type: Gene Ontology causal activity model

Annotated activities:
- YND1 acts in glycoprotein biosynthetic process [PMID 10409709]
- YND1 has nucleoside diphosphate phosphatase activity [PMID 10409709]
- YND1 has ribonucleoside triphosphate phosphatase activity [PMID 10409709]
Other statements:
- YND1 (located in Golgi apparatus) [PMID 14562095]
- YND1 (located in Golgi membrane) [PMID 10551827]